a The chemical structure and symbolic representation of the disaccharide repeating unit of heparosan
Metabolic engineering of Bacillus megaterium for heparosan biosynthesis using Pasteurella multocida heparosan synthase, PmHS2. Asher Williams, et al. Microb Cell Fact. 2019;18:132. PMC6691538, F1

a The chemical structure and symbolic representation of the disaccharide repeating unit of heparosan. N: non-reducing end, R: reducing end. b Metabolic pathway showing the biosynthesis of heparosan from relevant precursors. Enzyme names are italicized

Candidate Homo sapiens genes, from OCR of the figure and alias matching: BHLHE23
